Reaction: Dermatan (MNXM737207) = Chondroitin (MNXM741364)
Mass and charge balanced.
Compounds:
- Dermatan (MNXM737207; keggC:C01490), C14H21NO11*2, charge 0, SMILES [*]O[C@@H]1O[C@H](CO)[C@H](O)[C@H](O[C@@H]2O[C@@H](C(=O)O)[C@@H]([*])[C@H](O)[C@H]2O)[C@H]1NC(C)=O
- Chondroitin (MNXM741364; keggC:C00401), C14H21NO11*2, charge 0, SMILES [*]O[C@@H]1O[C@H](CO)[C@H](O)[C@H](O[C@@H]2O[C@H](C(=O)O)[C@@H]([*])[C@H](O)[C@H]2O)[C@H]1NC(C)=O

The same reaction in each source database:
- KEGG: Chondroitin <=> Dermatan

Names: chondroitin-D-glucuronate 5-epimerase; chondroitin-glucuronate 5-epimerase
EC numbers: 5.1.3.19 (chondroitin-glucuronate 5-epimerase)
Source identifiers: KEGG R04104
MetaNetX MNXR108660
